Reaction: 1-Phosphatidyl-1D-myo-inositol 4,5-bisphosphate(16:0/16:1(9Z)) (MNXM1093647) + H2O (WATER) = 1-Phosphatidyl-1D-myo-inositol 4-phosphate(16:0/16:1(9Z)) (MNXM1093665) + phosphate (MNXM9)
Not balanced or not checked.
Compounds:
- 1-Phosphatidyl-1D-myo-inositol 4,5-bisphosphate(16:0/16:1(9Z)) (MNXM1093647; biggM:pail45p1601619Z)
- H2O (WATER; mnx:WATER), H2O, charge 0, SMILES [H]O[H]
- 1-Phosphatidyl-1D-myo-inositol 4-phosphate(16:0/16:1(9Z)) (MNXM1093665; biggM:pail4p1601619Z)
- phosphate (MNXM9; chebi:43474), HO4P, charge -2, SMILES [H]OP(=O)([O-])[O-]

The same reaction in each source database:
- BiGG: Phosphate + 1-Phosphatidyl-1D-myo-inositol 4-phosphate(16:0/16:1(9Z)) = H2O H2O + 1-Phosphatidyl-1D-myo-inositol 4,5-bisphosphate(16:0/16:1(9Z))

Names: Phosphatidylinositol-4-phosphate 5-phosphatase (16:0/16:1(9Z))

Source identifiers: BiGG PIP5P_PALM_HDE_c
MetaNetX MNXR160814
